Protein: Podxl (podocalyxin-like)
Species: Rattus norvegicus
Database: PhosphoSitePlus regulatory sites
Protein type: Cell adhesion; Membrane protein, integral; Motility/polarity/chemotaxis
UniProt: Q9WTQ2

Modified sites with a known effect (1):
- S415 phosphorylation: GCCHQRIsQRKDQQR | domain CD34_antigen | function: molecular association, regulation; intracellular localization; enzymatic activity, inhibited; activity, inhibited | process: cytoskeletal reorganization | protein binding: Ezrin (disrupted) | note: prevents RhoA and Ezrin activation, alters actin cytoskeleton | PMID 21945805
